Pathway: menaquinone biosynthesis
Organism: Yersinia pseudotuberculosis serotype O:3 (strain YPIII)

Class: Quinol/quinone metabolism

Member: o-succinylbenzoate synthase, gene menC (YPK_1592), UniProt B1JH91, EC 4.2.1.113
  (1R,6R)-6-hydroxy-2-succinyl-cyclohexa-2,4-diene-1-carboxylate = 2-succinylbenzoate + H2O [RHEA:10196]
  Cofactors: a divalent metal cation
  Evidence for the pathway: by sequence model
Member: 2-succinyl-5-enolpyruvyl-6-hydroxy-3-cyclohexene-1-carboxylate synthase, gene menD (YPK_1589), UniProt B1JH88, EC 2.2.1.9
  isochorismate + 2-oxoglutarate + H(+) = 5-enolpyruvoyl-6-hydroxy-2-succinyl-cyclohex-3-ene-1-carboxylate + CO2 [RHEA:25593]
  Cofactors: Mg(2+), Mn(2+), thiamine diphosphate
  Function: Catalyzes the thiamine diphosphate-dependent decarboxylation of 2-oxoglutarate and the subsequent addition of the resulting succinic semialdehyde-thiamine pyrophosphate anion to isochorismate to yield 2-succinyl-5-enolpyruvyl-6-hydroxy-3-cyclohexene-1-carboxylate (SEPHCHC).
  Evidence for the pathway: by sequence model
Member: 2-succinyl-6-hydroxy-2,4-cyclohexadiene-1-carboxylate synthase, gene menH (YPK_1590), UniProt B1JH89, EC 4.2.99.20
  5-enolpyruvoyl-6-hydroxy-2-succinyl-cyclohex-3-ene-1-carboxylate = (1R,6R)-6-hydroxy-2-succinyl-cyclohexa-2,4-diene-1-carboxylate + pyruvate [RHEA:25597]
  Evidence for the pathway: by sequence model

Sub-pathway: menaquinol from 1,4-dihydroxy-2-naphthoate
Step 2 of 2: Ubiquinone/menaquinone biosynthesis C-methyltransferase UbiE, gene ubiE (YPK_3945), UniProt B1JP75, EC 2.1.1.163, 2.1.1.201
  a 2-demethylmenaquinol + S-adenosyl-L-methionine = a menaquinol + S-adenosyl-L-homocysteine + H(+) [RHEA:42640]
  a 2-methoxy-6-(all-trans-polyprenyl)benzene-1,4-diol + S-adenosyl-L-methionine = a 5-methoxy-2-methyl-3-(all-trans-polyprenyl)benzene-1,4-diol + S-adenosyl-L-homocysteine + H(+) [RHEA:28286]
  Function: Methyltransferase required for the conversion of demethylmenaquinol (DMKH2) to menaquinol (MKH2) and the conversion of 2-polyprenyl-6-methoxy-1,4-benzoquinol (DDMQH2) to 2-polyprenyl-3-methyl-6-methoxy-1,4-benzoquinol (DMQH2).
  Evidence for the pathway: by sequence model
